Organism: Mus musculus

Receptors in cell-cell communication lists:
Htr1a (5-hydroxytryptamine receptor 1A): listed by CellChatDB v2; 5-HT signalling; non-protein signaling; PMID 23328530
Htr1b (5-hydroxytryptamine receptor 1B): listed by CellChatDB v2; 5-HT signalling; non-protein signaling; PMID 23328530
Htr1d (5-hydroxytryptamine receptor 1D): listed by CellChatDB v2; 5-HT signalling; non-protein signaling; PMID 23328530
Htr1e: listed by CellChatDB v2; 5-HT signalling; non-protein signaling; PMID 23328530
Htr1f (5-hydroxytryptamine receptor 1F): listed by CellChatDB v2; 5-HT signalling; non-protein signaling; PMID 23328530
Htr2a (5-hydroxytryptamine receptor 2A): listed by CellChatDB v2; 5-HT signalling; non-protein signaling; PMID 23328530
Htr2b (5-hydroxytryptamine receptor 2B): listed by CellChatDB v2; 5-HT signalling; non-protein signaling; PMID 23328530
Htr2c (5-hydroxytryptamine receptor 2C): listed by CellChatDB v2; 5-HT signalling; non-protein signaling; PMID 23328530
Htr3a+Htr3b: listed by CellChatDB v2; 5-HT signalling; non-protein signaling; PMID 23328530
Htr4 (5-hydroxytryptamine receptor 4): listed by CellChatDB v2; 5-HT signalling; non-protein signaling; PMID 23328530
Htr5a (5-hydroxytryptamine receptor 5A): listed by CellChatDB v2; 5-HT signalling; non-protein signaling; PMID 23328530
Htr6 (5-hydroxytryptamine receptor 6): listed by CellChatDB v2; 5-HT signalling; non-protein signaling; PMID 23328530
Htr7 (5-hydroxytryptamine receptor 7): listed by CellChatDB v2; 5-HT signalling; non-protein signaling; PMID 23328530

Ligand: Tph1+Slc6a4